# Prkce (protein kinase C, epsilon)

Organism: Mus musculus
Source: PhosphoSitePlus regulatory sites

Modified sites with a known effect (6):
- S346 phosphorylation: SEDDRSKsAPTSPCD | process: cell cycle regulation | PMID 18604201
- S350 phosphorylation: RSKSAPTsPCDQELK | process: cell cycle regulation | PMID 18604201
- S368 phosphorylation: NNIRKALsFDNRGEE | function: molecular association, regulation | protein binding: 14-3-3 beta (induced) | PMID 18237277
- T566 phosphorylation: MNGVTTTtFCGTPDY | domain Pkinase | function: enzymatic activity, induced | PMID 12640464
- T710 phosphorylation: TREEPILtLVDEAII | domain Pkinase_C | function: enzymatic activity, induced | PMID 12640464
- S729 phosphorylation: QEEFKGFsYFGEDLM | domain Pkinase_C | function: intracellular localization; enzymatic activity, induced | note: PLKCE phosphorylated at S729, has Golgi-perinuclear localization and is increased in differetiated C2C12 cells. | PMID 11062054; 12640464; 19954762

Protein type: EC 2.7.11.13; KINASE; Kinase, protein; Protein kinase, AGC; Protein kinase, Ser/Thr (non-receptor)
UniProt: P16054
